Ortholog: glycerone kinase
KEGG ortholog K28825
Symbol: dhaK
EC: 2.7.1.29

Reactions catalysed
* ATP + Glycerone <=> ADP + Glycerone phosphate (R01011)

Pathways
* Glycerolipid metabolism (map00561)
* Metabolic pathways (map01100)
* Biosynthesis of secondary metabolites (map01110)

Functional classification
* Enzymes > 2. Transferases > 2.7  Transferring phosphorus-containing groups > 2.7.1  Phosphotransferases with an alcohol group as acceptor > 2.7.1.29  glycerone kinase

Cross-references
* COG: COG2376
* GO: 0004371

References
* Daniel R et al. Biochemical and molecular characterization of the oxidative branch of glycerol utilization by Citrobacter freundii. J Bacteriol 177:4392-401 (1995) PMID:7635824
